TRNA-queuosine biosynthesis in Francisella tularensis subsp. tularensis (strain FSC 198)

Class: tRNA modification

Member: S-adenosylmethionine:tRNA ribosyltransferase-isomerase, gene queA (FTF1215c), UniProt Q14H21, EC 2.4.99.17
  7-aminomethyl-7-carbaguanosine(34) in tRNA + S-adenosyl-L-methionine = epoxyqueuosine(34) in tRNA + adenine + L-methionine + 2 H(+) [RHEA:32155]
  Location: Cytoplasm
  Evidence for the pathway: by sequence model
Member: Queuine tRNA-ribosyltransferase, gene tgt (FTF1120c), UniProt Q14HA0, EC 2.4.2.29
  7-aminomethyl-7-carbaguanine + guanosine(34) in tRNA = 7-aminomethyl-7-carbaguanosine(34) in tRNA + guanine [RHEA:24104]
  Cofactors: Zn(2+)
  Evidence for the pathway: by sequence model
